A KEGG ortholog group

## Functional classification
KEGG Orthology (KO) > Brite Hierarchies > Protein families: signaling and cellular processes > Domain-containing proteins not elsewhere classified
Domain-containing proteins not elsewhere classified > C1q domain-containing proteins > Adiponectin / short collagen group proteins

This ortholog is complement C1q and tumor necrosis factor-related protein 7.
KEGG ortholog K24218
Symbol: C1QTNF7

## Genes in model organisms
Homo sapiens (human): C1QTNF7
Mus musculus (house mouse): C1qtnf7
Rattus norvegicus (rat): C1qtnf7
Danio rerio (zebrafish): c1qtnf7

## References
Wong GW et al. A family of Acrp30/adiponectin structural and functional paralogs. Proc Natl Acad Sci U S A 101:10302-7 (2004) doi:10.1073/pnas.0403760101
